Organism: Mus musculus
Source: miRTarBase
Content: experimentally tested microRNA to target interactions; genes are those of the organism named

Weak evidence from HITS-CLIP聽, PMID 24038734 (3):
- Pxdn (peroxidasin)
- Fam120c (family with sequence similarity 120, member C)
- Gmps (guanine monophosphate synthetase)

microRNA: hsa-miR-4438
